MNXR178749: TRANS-RXNAVI-26433.ce.brachyexp.CPD-3785_CPD-3785

Reaction: beta-D-galactopyranosyl-(1->3)-D-arabinose [side 1] = beta-D-galactopyranosyl-(1->3)-D-arabinose [side 2]
Mass and charge balanced. Transport between compartments.
Compounds:
- beta-D-galactopyranosyl-(1->3)-D-arabinose (MNXM736114; chebi:73916), C11H20O10, charge 0, SMILES O=C[C@@H](O)[C@H](O[C@@H]1O[C@H](CO)[C@H](O)[C@H](O)[C@H]1O)[C@H](O)CO

The same reaction in each source database:
- ModelSEED rxn29417 (TRANS-RXNAVI-26433.ce.brachyexp.CPD-3785_CPD-3785): 3-O-b-D-galactopyranosyl-D-arabinose [outside] = 3-O-b-D-galactopyranosyl-D-arabinose [inside]
